Organism: Homo sapiens
Category: Drug Action

## Compounds and other labels in the diagram
Thiabendazole

Pathway: Thiabendazole Drug Metabolism Action Pathway (SMP0143173, PW144841)